EC 5.3.4.1: protein disulfide-isomerase (BRENDA) (part 2 of 20)
Reaction: catalyses the rearrangement of -S-S- bonds in proteins

Protein (continued):
- further papers [Wang 2008a, Goo 2008a, Manickam 2008, Zhou 2008, Swiatkowska 2008, Kamauchi 2008, Kimura 2008, Hashimoto 2008, Tian 2008, Wang 2009, Reinhardt 2008, Cho 2008, Fu 2008, Wang 2008b, Horibe 2008, Wang 2008c, Persson 2008, Tian 2009, Fernandes 2009, Hayes 2010, van Nispen Tot Pannerden 2009, Walker 2010a, Ayala Yanez 2010, Pal 2010, Okada 2009]
- further papers [Lee 2010a, Jessop 2009, Okada 2010, Fu 2009b, Walker 2010b, Mares 2009, Abromaitis 2009, Park 2009, Lahav 2009, Fernandes 2011, Nakasako 2010, Popescu 2010, Haefliger 2011, Ramos 2011, Dickerhof 2011, Wang 2010, Taylor 2011, Lappi 2011, Yang 2011, Fu 2011, Hahm 2013, Laurindo 2012, Pescatore 2012, Sobierajska 2014, Jurk 2011]
- further papers [Filonova 2013, Ben Khalaf 2012, Liu 2012, Wang 2012, Xu 2013, Winter 2011, Bastos-Aristizabal 2014, Soares Moretti 2017, Okada 2016, Popielarski 2018, Remelli 2017, Freedman 2017, Yuen 2016, Okumura 2015, Perri 2015, Ali Khan 2014, Watanabe 2014, Marschall 2017, Meng 2015, Schulz 2016, Lin 2015, Cao 2017, Wang 2015, Selles 2017, Kaplan 2015]
- further papers [Wang 2017, Leader 2015]
- 12 genes coding for protein disulfide isomerase. Expression of six PDI genes is significantly up-regulated by unfolded protein response and sharply attenuated by the transcription inhibitor, actinomycin D. PDI and binding protein BIP2 expression is not affected in the unfolded protein response signaling mediator Atire1-2 mutant. The expression of four PDI genes is decreased in the unfolded protein response signaling mediator Atbzip60 mutant; Arabidopsis thaliana [Lu 2008b]
- Fischer 344 rats; Rattus norvegicus [Tamang 2009]
- NCIM 5127; Streptomyces sp., Streptomyces sp. NCIM 5127 [Pandhare 2004]
- Sprague Dawley rats; Rattus norvegicus [Hiroi 2006]
- a marine snail; Conus amadis [Gowd 2007]
- adult and newborn; Rattus norvegicus [Brockway 1982]
- calf; Bos taurus [Mandel 1993]
- chimeric PDI mutant containing Pichia pastoris signal sequence and ER retention sequence; Plasmodium falciparum [Tsai 2005]
- cv. Jack, genes PDIS-1 and PDIS-2; Glycine max [Wadahama 2007]
- cv. Jack, isozymes GmPDIL-1, GmPDIL-2, GmPDIL-3a, and GmPDIL-3b; Glycine max [Iwasaki 2009]
- ecotype Col-0; Arabidopsis thaliana [Fan 2018]
- ecotype Columbia; Arabidopsis thaliana [Cho 2011]
- ecotype Columbia-0; Arabidopsis thaliana [Tominaga 2018, Yuen 2017]
- gene dsbB; Escherichia coli [Tapley 2007]
- genes dsbA and dsbC; Pseudomonas aeruginosa [Urban 2001]
- glutathione-insulin transhydrogenase and protein disulfide-isomerase are both not catalyzed by a single enzyme species; Rattus norvegicus [Ibbetson 1976]
- isoform ERdj5; isoform PDI; Homo sapiens [Jain 2008]
- isoform Pdi-2; Dictyocaulus viviparus [Strube 2008]
- isoform pancreas-specific protein disulfide isomerase homolog, PDIp; Homo sapiens [Fu 2009a]
- isoform procollagen-proline, 2-oxoglutarate-4-dioxygenase beta subunit; Homo sapiens [Lovat 2008]
- isozyme PDI-8; Plasmodium berghei, Plasmodium berghei ANKA [Mahajan 2006]
- isozymes DsbC and DsbG; Escherichia coli [Yeh 2007]
- isozymes PDI-8, PDI-9, PDI-11, and PDI-14; Plasmodium falciparum [Mahajan 2006]
- male Balb/c or CD1 mice; Mus musculus [van Lith 2005]
- male C57BL/6 mice; Mus musculus [Tian 2009]
- ox; protein disulfide isomerase activity and glutathione-insulin transhydrogenase activity, EC 1.8.4.2, are catalyzed by a single enzyme protein; Bos taurus [Hawkins 1976]
- protein disulfide isomerase activity and glutathione-insulin transhydrogenase activity, EC 1.8.4.2, are catalyzed by a single enzyme protein; Bos taurus [Morjana 1991]
- protein disulfide isomerase is identical to the beta-subunit of prolyl-4-hydroxylase; Mammalia, Homo sapiens [Freedman 1989a, Tasanen 1988]
- proteins with protein disulfide isomerase activity: DsbA, DsbC and DsbD; Escherichia coli [Waheed 1997, Martin 1993, Shevchik 1994, Missiakas 1995]
- recombinant enzyme obtained from Escherichia coli strain BL21; Homo sapiens [Guthapfel 1996]
- several strains, overview; Escherichia coli [Hiniker 2005]
- several strans, overview; Saccharomyces cerevisiae [Sakoh-Nakatogawa 2009]
- strains 3D7 and FcB1, isozyme PDI-22; Plasmodium falciparum [Mouray 2007]
- thyroid hormone binding protein is apparently identical to protein disulfide isomerase; Bos taurus [Freedman 1989a]
- thyroid hormone binding protein is apparently identical to protein disulfide isomerase; protein disulfide isomerase is identical to the beta-subunit of prolyl-4-hydroxylase; Homo sapiens [Freedman 1989a]
- wild-type strain N2 and diverse mutant strains, overview, isozymes PDI-1 and PDI-3 encoded by genes pdi-1 and pdi-3; isozyme PDI-2; wild-type strain N2 and diverse mutant strains, overview, isozymes PDI-1, PDI-2 and PDI-3 encoded by genes pdi-1, pdi-2 and pdi-3; Caenorhabditis elegans [Winter 2007]
- A0A024FRA5, A0A024FRN3, A0A024FRN8, TaPDIL3-1alfa (D8L9A3), TaPDIL4-1 (D8L9B3), PDI1 (Q7FYS2); Triticum aestivum [Kimura 2015]
- A0A1D9J5E3; Conus caracteristicus [Wang 2017]
- A0A1D9J5E6; Conus lividus [Wang 2017]
- A0A1D9J5F0; Conus quercinus [Wang 2017]
- A0A1D9J5F1; Conus ebraeus [Wang 2017]
- A0A1D9J5F3; Conus textile [Wang 2017]
- A0A1D9J5F8; Conus vexillum [Wang 2017]
- A0A1D9J5H1; Conus striatus [Wang 2017]
- A0A1D9J5H2; Conus coronatus [Wang 2017]
- A0A1D9J5H3; Conus miles [Wang 2017]
- A0A1D9J5H4; Conus tessulatus [Wang 2017]
- A0A1D9J5I0; Conus varius [Wang 2017]
- A0SHR2 (a tick cultured on rabbit hosts, constitutive gene); Amblyomma variegatum [Knizetova 2006]
- BS2 (P12865) (PDI-2; two PDI enzyme forms, which contain one or two double-cysteine redox-active sites and correspond to a single domain PDI and a class 1 PDI, i.e. PDI-1 and PDI-2); Trypanosoma brucei [Rubotham 2005]
- C1LNQ6; Schistosoma japonicum [Cao 2014]
- D0EJL8; Schizosaccharomyces pombe [Lee 2010b]
- D0QEL0; Salmo salar [Huang 2009]
- EPS1 (C7GJH6); Saccharomyces cerevisiae, Saccharomyces cerevisiae JAY291 [Biran 2014]
- ERP27 (Q96DN0) (ERp27); Homo sapiens [Alanen 2006]
- G0W5T0; Naumovozyma dairenensis, Naumovozyma dairenensis CBS-421 [Biran 2014]
- HlPDI-2 (A5LHV9), HlPDI-1 (A5LHW0), HlPDI-3 (A5LHW1) (HlPDI-2 (A5LHV9): isoform Pdi-2; HlPDI-1 (A5LHW0): isoform Pdi-1; HlPDI-3 (A5LHW1): isoform Pdi-3); Haemaphysalis longicornis [Liao 2008]
- HlPDI-2 (A5LHV9), HlPDI-1 (A5LHW0), HlPDI-3 (A5LHW1) (HlPDI-2 (A5LHV9): isozyme HlPDI-2; a tick cultured on rabbit hosts, gene HlPDI-2; HlPDI-1 (A5LHW0): isozyme HlPDI-1; a tick cultured on rabbit hosts, gene HlPDI-1; HlPDI-3 (A5LHW1): isozyme HlPDI-3; a tick cultured on rabbit hosts, gene HlPDI-3); Haemaphysalis longicornis [Liao 2007]
- MrPDI (Q1HGL1); Conus marmoreus [Wang 2007]
- P4hb (P04785); Rattus norvegicus [Zhang 2006]

References:
[Brockway 1982] Brockway, B.E.; Foster, S.J.; Freedman, R.B.; Hillson, D.A. The distribution of protein disulphide-isomerase activity in mammalian tissues (1982), Biochem. Soc. Trans., 10, 115-116.
[Hawkins 1976] Hawkins, H.C.; Freedman, R.B. Thiol-protein disulphide oxidoreductases. Differences between protein disulphide-isomerase and glutathione-insulin transhydrogenase activities in ox liver (1976), Biochem. J., 159, 385-393.
[Freedman 1989a] Freedman, R.B. Protein disulfide isomerase: multiple roles in the modification of nascent secretory proteins (1989), Cell, 57, 1069-1072.
[Waheed 1997] Waheed, A.; Pham, T.; Won, M.; Okuyama, T.; Sly, W.S. Human carbonic anhydrase IV: in vitro activation and purification of disulfide-bonded enzyme following expression in Escherichia coli (1997), Protein Expr. Purif., 9, 279-287.
[Ibbetson 1976] Ibbetson, A.L.; Freedman, R.B. Thiol-protein disulphide oxidoreductases. Assay of microsomal membrane-bound glutathione-insulin transhydrogenase and comparison with protein disulphide-isomerase (1976), Biochem. J., 159, 377-384.
[Morjana 1991] Morjana, N.A.; Gilbert, H.F. Effect of protein and peptide inhibitors on the activity of protein disulfide isomerase (1991), Biochemistry, 30, 4985-4990.
[Martin 1993] Martin, J.L.; Bardwell, J.C.A.; Kuriyan, J. Crystal structure of the DsbA protein required for disulfide bond formation in vivo (1993), Nature, 365, 464-467.
[Shevchik 1994] Shevchik, V.E.; Condemine, G.; Robert-Baudouy, J. Characterization of DsbC, a periplasmic protein of Erwinia chrysantemi and Escherichia coli with disulfide isomerase activity (1994), EMBO J., 13, 2007-2012.
[Missiakas 1995] Missiakas, D.; Schwager, F.; Raina, S. Identification and characterization of a new disulfide isomerase-like protein (DsbD) in Escherichia coli (1995), EMBO J., 14, 3415-3424.
[Tasanen 1988] Tasanen, K.; Parkkonen, T.; Chow, L.T.; Kivirikko, K.I.; Pihlajaniemi, T. Characterization of the human gene for a polypeptide that acts both as the beta subunit of prolyl 4-hydroxylase and as protein disulfide isomerase (1988), J. Biol. Chem., 263, 16218-16224.
[Mandel 1993] Mandel, R.; Ryser, H.J.P.; Ghani, F.; Wu, M.; Peak, D. Inhibition of a reductive function of the plasma membrane by bacitracin and antibodies against protein disulfide-isomerase (1993), Proc. Natl. Acad. Sci. USA, 90, 4112-4116.
[Guthapfel 1996] Guthapfel, R.; Gueguen, P.; Quemeneur, E. Reexamination of hormone-binding properties of protein disulfide-isomerase (1996), Eur. J. Biochem., 242, 315-319.
[Urban 2001] Urban, A.; Leipelt, M.; Eggert, T.; Jaeger, K.E. DsbA and DsbC affect extracellular enzyme formation in Pseudomonas aeruginosa (2001), J. Bacteriol., 183, 587-596.
[Rubotham 2005] Rubotham, J.; Woods, K.; Garcia-Salcedo, J.A.; Pays, E.; Nolan, D.P. Characterization of two protein disulfide isomerases from the endocytic pathway of bloodstream forms of Trypanosoma brucei (2005), J. Biol. Chem., 280, 10410-10418.
[van Lith 2005] van Lith, M.; Hartigan, N.; Hatch, J.; Benham, A.M. PDILT, a divergent testis-specific protein disulfide isomerase with a non-classical SXXC motif that engages in disulfide-dependent interactions in the endoplasmic reticulum (2005), J. Biol. Chem., 280, 1376-1383.
[Hiniker 2005] Hiniker, A.; Collet, J.F.; Bardwell, J.C. Copper stress causes an in vivo requirement for the Escherichia coli disulfide isomerase DsbC (2005), J. Biol. Chem., 280, 33785-33791.
[Tsai 2005] Tsai, C.W.; Duggan, P.F.; Shimp, R.L., Jr.; Miller, L.H.; Narum, D.L. Overproduction of Pichia pastoris or Plasmodium falciparum protein disulfide isomerase affects expression, folding and O-linked glycosylation of a malaria vaccine candidate expressed in P. pastoris (2005), J. Biotechnol., 121, 458-470.
[Pandhare 2004] Pandhare, J.; Deshpande, V. Both chaperone and isomerase functions of protein disulfide isomerase are essential for acceleration of the oxidative refolding and reactivation of dimeric alkaline protease inhibitor (2004), Protein Sci., 13, 2493-2501.
[Yeh 2007] Yeh, S.M.; Koon, N.; Squire, C.; Metcalf, P. Structures of the dimerization domains of the Escherichia coli disulfide-bond isomerase enzymes DsbC and DsbG (2007), Acta Crystallogr. Sect. D, 63, 465-471.
[Mouray 2007] Mouray, E.; Moutiez, M.; Girault, S.; Sergheraert, C.; Florent, I.; Grellier, P. Biochemical properties and cellular localization of Plasmodium falciparum protein disulfide isomerase (2007), Biochimie, 89, 337-346.
[Winter 2007] Winter, A.D.; McCormack, G.; Page, A.P. Protein disulfide isomerase activity is essential for viability and extracellular matrix formation in the nematode Caenorhabditis elegans (2007), Dev. Biol., 308, 449-461.
[Hiroi 2006] Hiroi, T.; Okada, K.; Imaoka, S.; Osada, M.; Funae, Y. Bisphenol A binds to protein disulfide isomerase and inhibits its enzymatic and hormone-binding activities (2006), Endocrinology, 147, 2773-2780.
[Zhang 2006] Zhang, L.M.; St Croix, C.; Cao, R.; Wasserloos, K.; Watkins, S.C.; Stevens, T.; Li, S.; Tyurin, V.; Kagan, V.E.; Pitt, B.R. Cell-surface protein disulfide isomerase is required for transnitrosation of metallothionein by S-nitroso-albumin in intact rat pulmonary vascular endothelial cells (2006), Exp. Biol. Med., 231, 1507-1515.
[Wang 2007] Wang, Z.Q.; Han, Y.H.; Shao, X.X.; Chi, C.W.; Guo, Z.Y. Molecular cloning, expression and characterization of protein disulfide isomerase from Conus marmoreus (2007), FEBS J., 274, 4778-4787.
[Wadahama 2007] Wadahama, H.; Kamauchi, S.; Ishimoto, M.; Kawada, T.; Urade, R. Protein disulfide isomerase family proteins involved in soybean protein biogenesis (2007), FEBS J., 274, 687-703.
[Knizetova 2006] Knizetova, P.; Vancova, I.; Kocakova, P.; Slovak, M.; Proost, P.; Kopacek, J. New member of the protein disulfide isomerase (PDI) family identified in Amblyomma variegatum tick (2006), Insect Biochem. Mol. Biol., 36, 943-953.
[Liao 2007] Liao, M.; Hatta, T.; Umemiya, R.; Huang, P.; Jia, H.; Gong, H.; Zhou, J.; Nishikawa, Y.; Xuan, X.; Fujisaki, K. Identification of three protein disulfide isomerase members from Haemaphysalis longicornis tick (2007), Insect Biochem. Mol. Biol., 37, 641-654.
[Mahajan 2006] Mahajan, B.; Noiva, R.; Yadava, A.; Zheng, H.; Majam, V.; Mohan, K.V.; Moch, J.K.; Haynes, J.D.; Nakhasi, H.; Kumar, S. Protein disulfide isomerase assisted protein folding in malaria parasites (2006), Int. J. Parasitol., 36, 1037-1048.
[Alanen 2006] Alanen, H.I.; Williamson, R.A.; Howard, M.J.; Hatahet, F.S.; Salo, K.E.; Kauppila, A.; Kellokumpu, S.; Ruddock, L.W. ERp27, a new non-catalytic endoplasmic reticulum-located human protein disulfide isomerase family member, interacts with ERp57 (2006), J. Biol. Chem., 281, 33727-33738.
[Tapley 2007] Tapley, T.L.; Eichner, T.; Gleiter, S.; Ballou, D.P.; Bardwell, J.C. Kinetic characterization of the disulfide bond-forming enzyme DsbB (2007), J. Biol. Chem., 282, 10263-10271.
[Gowd 2007] Gowd, K.H.; Krishnan, K.S.; Balaram, P. Identification of Conus amadis disulfide isomerase: minimum sequence length of peptide fragments necessary for protein annotation (2007), Mol. Biosyst., 3, 554-566.
[Fu 2009a] Fu, X.; Zhu, B.T. Human pancreas-specific protein disulfide isomerase homolog (PDIp) is redox-regulated through formation of an inter-subunit disulfide bond (2009), Arch. Biochem. Biophys., 485, 1-9.
[Wang 2008a] Wang, L.; Shimizu, Y.; Mizunaga, T.; Matsumoto, S.; Otsuka, Y. Expression, purification and characterization of yeast protein disulfide isomerase produced by a recombinant baculovirus-mediated silkworm, Bombyx mori, pupae expression system (2008), Biotechnol. Lett., 30, 625-630.
[Goo 2008a] Goo, T.W.; Yun, E.Y.; Kim, S.W.; Choi, K.H.; Kang, S.W.; Kwon, K.; Yu, K.; Kwon, O.Y. Bombyx mori protein disulfide isomerase enhances the production of nuecin, an antibacterial protein (2008), BMB Rep., 41, 400-403.
[Manickam 2008] Manickam, N.; Sun, X.; Li, M.; Gazitt, Y.; Essex, D.W. Protein disulphide isomerase in platelet function (2008), Br. J. Haematol., 140, 223-229.
[Lovat 2008] Lovat, P.E.; Corazzari, M.; Armstrong, J.L.; Martin, S.; Pagliarini, V.; Hill, D.; Brown, A.M.; Piacentini, M.; Birch-Machin, M.A.; Redfern, C.P. Increasing melanoma cell death using inhibitors of protein disulfide isomerases to abrogate survival responses to endoplasmic reticulum stress (2008), Cancer Res., 68, 5363-5369.
[Zhou 2008] Zhou, M.; Jacob, A.; Ho, N.; Miksa, M.; Wu, R.; Maitra, S.R.; Wang, P. Downregulation of protein disulfide isomerase in sepsis and its role in tumor necrosis factor-alpha release (2008), Crit. Care Med., 12, R100.
[Swiatkowska 2008] Swiatkowska, M.; Szymanski, J.; Padula, G.; Cierniewski, C.S. Interaction and functional association of protein disulfide isomerase with alphaVbeta3 integrin on endothelial cells (2008), FEBS J., 275, 1813-1823.
[Kamauchi 2008] Kamauchi, S.; Wadahama, H.; Iwasaki, K.; Nakamoto, Y.; Nishizawa, K.; Ishimoto, M.; Kawada, T.; Urade, R. Molecular cloning and characterization of two soybean protein disulfide isomerases as molecular chaperones for seed storage proteins (2008), FEBS J., 275, 2644-2658.
[Strube 2008] Strube, C.; Buschbaum, S.; Wolken, S.; Schnieder, T. Evaluation of reference genes for quantitative real-time PCR to investigate protein disulfide isomerase transcription pattern in the bovine lungworm Dictyocaulus viviparus (2008), Gene, 425, 36-43.
[Liao 2008] Liao, M.; Boldbaatar, D.; Gong, H.; Huang, P.; Umemiya, R.; Harnnoi, T.; Zhou, J.; Tanaka, T.; Suzuki, H.; Xuan, X.; Fujisaki, K. Functional analysis of protein disulfide isomerases in blood feeding, viability and oocyte development in Haemaphysalis longicornis ticks (2008), Insect Biochem. Mol. Biol., 38, 285-295.
[Kimura 2008] Kimura, T.; Horibe, T.; Sakamoto, C.; Shitara, Y.; Fujiwara, F.; Komiya, T.; Yamamoto, A.; Hayano, T.; Takahashi, N.; Kikuchi, M. Evidence for mitochondrial localization of P5, a member of the protein disulphide isomerase family (2008), J. Biochem., 144, 187-196.
[Hashimoto 2008] Hashimoto, S.; Okada, K.; Imaoka, S. Interaction between bisphenol derivatives and protein disulphide isomerase (PDI) and inhibition of PDI functions: requirement of chemical structure for binding to PDI (2008), J. Biochem., 144, 335-342.
[Tian 2008] Tian, G.; Kober, F.X.; Lewandrowski, U.; Sickmann, A.; Lennarz, W.J.; Schindelin, H. The catalytic activity of protein-disulfide isomerase requires a conformationally flexible molecule (2008), J. Biol. Chem., 283, 33630-33640.
[Wang 2009] Wang, L.; Li, S.J.; Sidhu, A.; Zhu, L.; Liang, Y.; Freedman, R.B.; Wang, C.C. Reconstitution of human Ero1-Lalpha/protein-disulfide isomerase oxidative folding pathway in vitro: position-dependent difference in role between the a and a' domains of protein disulfide isomerase (2009), J. Biol. Chem., 284, 199-206.
[Reinhardt 2008] Reinhardt, C.; von Bruehl, M.L.; Manukyan, D.; Grahl, L.; Lorenz, M.; Altmann, B.; Dlugai, S.; Hess, S.; Konrad, I.; Orschiedt, L.; Mackman, N.; Ruddock, L.; Massberg, S.; Engelmann, B. Protein disulfide isomerase acts as an injury response signal that enhances fibrin generation via tissue factor activation (2008), J. Clin. Invest., 118, 1110-1122.
[Cho 2008] Cho, J.; Furie, B.C.; Coughlin, S.R.; Furie, B. A critical role for extracellular protein disulfide isomerase during thrombus formation in mice (2008), J. Clin. Invest., 118, 1123-1131.
[Fu 2008] Fu, X.; Wang, P.; Zhu, B.T. Protein disulfide isomerase is a multifunctional regulator of estrogenic status in target cells (2008), J. Steroid Biochem. Mol. Biol., 112, 127-137.
[Jain 2008] Jain, S.; McGinnes, L.W.; Morrison, T.G. Overexpression of thiol/disulfide isomerases enhances membrane fusion directed by the Newcastle disease virus fusion protein (2008), J. Virol., 82, 12039-12048.
[Lu 2008b] Lu, D.P.; Christopher, D.A. Endoplasmic reticulum stress activates the expression of a sub-group of protein disulfide isomerase genes and AtbZIP60 modulates the response in Arabidopsis thaliana (2008), Mol. Genet. Genomics, 280, 199-210.
[Wang 2008b] Wang, H.; Boavida, L.C.; Ron, M.; McCormick, S. Truncation of a protein disulfide isomerase, PDIL2-1, delays embryo sac maturation and disrupts pollen tube guidance in Arabidopsis thaliana (2008), Plant Cell, 20, 3300-3311.
[Horibe 2008] Horibe, T.; Kikuchi, M.; Kawakami, K. Interaction of human protein disulfide isomerase and human P5 with drug compounds: Analysis using biosensor technology (2008), Process Biochem., 43, 1330-1337.
[Wang 2008c] Wang, Y.; Narayan, M. pH Dependence of the isomerase activity of protein disulfide isomerase: insights into its functional relevance (2008), Protein J., 27, 181-185.
[Persson 2008] Persson, E. Protein disulfide isomerase has no stimulatory chaperone effect on factor X activation by factor VIIa-soluble tissue factor (2008), Thromb. Res., 123, 171-176.
[Tian 2009] Tian, F.; Zhou, X.; Wikstroem, J.; Karlsson, H.; Sjoeland, H.; Gan, L.M.; Boren, J.; Akyuerek, L.M. Protein disulfide isomerase increases in myocardial endothelial cells in mice exposed to chronic hypoxia: a stimulatory role in angiogenesis (2009), Am. J. Physiol. Heart Circ. Physiol., 297, H1078-H1086.
[Fernandes 2009] Fernandes, D.C.; Manoel, A.H.; Wosniak, J.; Laurindo, F.R. Protein disulfide isomerase overexpression in vascular smooth muscle cells induces spontaneous preemptive NADPH oxidase activation and Nox1 mRNA expression: effects of nitrosothiol exposure (2009), Arch. Biochem. Biophys., 484, 197-204.
[Hayes 2010] Hayes, N.V.; Smales, C.M.; Klappa, P. Protein disulfide isomerase does not control recombinant IgG4 productivity in mammalian cell lines (2010), Biotechnol. Bioeng., 105, 770-779.
[van Nispen Tot Pannerden 2009] van Nispen Tot Pannerden, H.E.; van Dijk, S.M.; Du, V.; Heijnen, H.F. Platelet protein disulfide isomerase is localized in the dense tubular system and does not become surface expressed after activation (2009), Blood, 114, 4738-4740.
[Walker 2010a] Walker, A.K.; Farg, M.A.; Bye, C.R.; McLean, C.A.; Horne, M.K.; Atkin, J.D. Protein disulphide isomerase protects against protein aggregation and is S-nitrosylated in amyotrophic lateral sclerosis (2010), Brain, 133, 105-116.
[Ayala Yanez 2010] Ayala Yanez, R.; Conn, P.M. Protein disulfide isomerase chaperone ERP-57 decreases plasma membrane expression of the human GnRH receptor (2010), Cell Biochem. Funct., 28, 66-73.
[Tamang 2009] Tamang, D.L.; Alves, B.N.; Elliott, V.; Redelman, D.; Wadhwa, R.; Fraser, S.A.; Hudig, D. Regulation of perforin lysis: implications for protein disulfide isomerase proteins (2009), Cell. Immunol., 255, 82-92.
[Pal 2010] Pal, R.; Gonzalez, V.; Narayan, M. Reshuffling activity of protein disulfide isomerase reduces refolding yield in the structure-forming step of the oxidative protein folding reaction (2010), Chem. Lett., 39, 263-265.
[Okada 2009] Okada, K.; Hashimoto, S.; Funae, Y.; Imaoka, S. Hydroxylated polychlorinated biphenyls (PCBs) interact with protein disulfide isomerase and inhibit its activity (2009), Chem. Res. Toxicol., 22, 899-904.
[Huang 2009] Huang, T.S.; Olsvik, P.A.; Kr?vel, A.; Tung, H.S.; Torstensen, B.E. Stress-induced expression of protein disulfide isomerase associated 3 (PDIA3) in Atlantic salmon (Salmo salar L.) (2009), Comp. Biochem. Physiol. B, 154, 435-442.
[Lee 2010a] Lee, S.O.; Cho, K.; Cho, S.; Kim, I.; Oh, C.; Ahn, K. Protein disulphide isomerase is required for signal peptide peptidase-mediated protein degradation (2010), EMBO J., 29, 363-375.
[Iwasaki 2009] Iwasaki, K.; Kamauchi, S.; Wadahama, H.; Ishimoto, M.; Kawada, T.; Urade, R. Molecular cloning and characterization of soybean protein disulfide isomerase family proteins with nonclassic active center motifs (2009), FEBS J., 276, 4130-4141.
[Sakoh-Nakatogawa 2009] Sakoh-Nakatogawa, M.; Nishikawa, S.; Endo, T. Roles of protein-disulfide isomerase-mediated disulfide bond formation of yeast Mnl1p in endoplasmic reticulum-associated degradation (2009), J. Biol. Chem., 284, 11815-11825.
[Jessop 2009] Jessop, C.E.; Watkins, R.H.; Simmons, J.J.; Tasab, M.; Bulleid, N.J. Protein disulphide isomerase family members show distinct substrate specificity: P5 is targeted to BiP client proteins (2009), J. Cell Sci., 122, 4287-4295.
[Okada 2010] Okada, K.; Hashimoto, S.; Imaoka, S. Biological functions of protein disulfide isomerase as a target of phenolic endocrine-disrupting chemicals (2010), J. Health Sci., 56, 1-13.
[Fu 2009b] Fu, X.M.; Dai, X.; Ding, J.; Zhu, B.T. Pancreas-specific protein disulfide isomerase has a cell type-specific expression in various mouse tissues and is absent in human pancreatic adenocarcinoma cells: implications for its functions (2009), J. Mol. Histol., 40, 189-199.
[Walker 2010b] Walker, A. Protein disulfide isomerase and the endoplasmic reticulum in amyotrophic lateral sclerosis (2010), J. Neurosci., 30, 3865-3867.
[Lee 2010b] Lee, E.H.; Hyun, D.H.; Park, E.H.; Lim, C.J. A second protein disulfide isomerase plays a protective role against nitrosative and nutritional stresses in Schizosaccharomyces pombe (2010), Mol. Biol. Rep., 37, 3663-3671.
[Mares 2009] Mares, R.E.; Magana, P.D.; Melendez-Lopez, S.G.; Licea, A.F.; Cornejo-Bravo, J.M.; Ramos, M.A. Oxidative folding and reductive activities of EhPDI, a protein disulfide isomerase from Entamoeba histolytica (2009), Parasitol. Int., 58, 311-313.
[Abromaitis 2009] Abromaitis, S.; Stephens, R.S. Attachment and entry of Chlamydia have distinct requirements for host protein disulfide isomerase (2009), PLoS Pathog., 5, e1000357.
[Park 2009] Park, S.W.; Zhen, G.; Verhaeghe, C.; Nakagami, Y.; Nguyenvu, L.T.; Barczak, A.J.; Killeen, N.; Erle, D.J. The protein disulfide isomerase AGR2 is essential for production of intestinal mucus (2009), Proc. Natl. Acad. Sci. USA, 106, 6950-6955.
[Lahav 2009] Lahav, J.; Karniel, E.; Bagoly, Z.; Sheptovitsky, V.; Dardik, R.; Inbal, A. Coagulation factor XIII serves as protein disulfide isomerase (2009), Thromb. Haemost., 101, 840-844.
[Fernandes 2011] Fernandes, M.M.; Gomes, A.C.; Vasconcelos, A.; Munteanu, F.D.; Tzanov, T.; Goncalves, M.S.; End, N.; Schoening, K.U.; Guebitz, G.M.; Cavaco-Paulo, A. Protein disulphide isomerase-assisted functionalization of keratin-based matrices (2011), Appl. Microbiol. Biotechnol., 90, 1311-1321.
[Nakasako 2010] Nakasako, M.; Maeno, A.; Kurimoto, E.; Harada, T.; Yamaguchi, Y.; Oka, T.; Takayama, Y.; Iwata, A.; Kato, K. Redox-dependent domain rearrangement of protein disulfide isomerase from a thermophilic fungus (2010), Biochemistry, 49, 6953-6962.
[Popescu 2010] Popescu, N.I.; Lupu, C.; Lupu, F. Extracellular protein disulfide isomerase regulates coagulation on endothelial cells through modulation of phosphatidylserine exposure (2010), Blood, 116, 993-1001.
[Haefliger 2011] Haefliger, S.; Klebig, C.; Schaubitzer, K.; Schardt, J.; Timchenko, N.; Mueller, B.U.; Pabst, T. Protein disulfide isomerase blocks CEBPA translation and is up-regulated during the unfolded protein response in AML (2011), Blood, 117, 5931-5940.
[Ramos 2011] Ramos, M.A.; Mares, R.E.; Magana, P.D.; Rivas, I.D.; Melendez-Lopez, S.G. Entamoeba histolytica: biochemical characterization of a protein disulfide isomerase (2011), Exp. Parasitol., 128, 76-81.
[Dickerhof 2011] Dickerhof, N.; Kleffmann, T.; Jack, R.; McCormick, S. Bacitracin inhibits the reductive activity of protein disulfide isomerase by disulfide bond formation with free cysteines in the substrate-binding domain (2011), FEBS J., 278, 2034-2043.
[Wang 2010] Wang, C.; Chen, S.; Wang, X.; Wang, L.; Wallis, A.K.; Freedman, R.B.; Wang, C.C. Plasticity of human protein disulfide isomerase: evidence for mobility around the X-linker region and its functional significance (2010), J. Biol. Chem., 285, 26788-26797.
[Taylor 2011] Taylor, M.; Banerjee, T.; Ray, S.; Tatulian, S.A.; Teter, K. Protein-disulfide isomerase displaces the cholera toxin A1 subunit from the holotoxin without unfolding the A1 subunit (2011), J. Biol. Chem., 286, 22090-22100.
[Lappi 2011] Lappi, A.K.; Ruddock, L.W. Reexamination of the role of interplay between glutathione and protein disulfide isomerase (2011), J. Mol. Biol., 409, 238-249.
[Yang 2011] Yang, J.; Yang, C.; Qiao, C. Overexpression of protein disulfide isomerase DsbA enhanced detoxification of organophosphates and enhanced detectability in the environment following degradation of pesticide residues (2011), World J. Microbiol. Biotechnol., 27, 785-790.
[Fu 2011] Fu, X.; Wang, P.; Zhu, B. Characterization of the estradiol-binding site structure of human pancreas-specific protein disulfide isomerase: Indispensable role of the hydrogen bond between His278 and the estradiol 3-hydroxyl group (2011), Biochemistry, 50, 106-115.
[Hahm 2013] Hahm, E.; Li, J.; Kim, K.; Huh, S.; Rogelj, S.; Cho, J. Extracellular protein disulfide isomerase regulates ligand-binding activity of alphaMbeta2 integrin and neutrophil recruitment during vascular inflammation (2013), Blood, 121; 3789-800, S1-15.
[Laurindo 2012] Laurindo, F.R.; Pescatore, L.A.; Fernandes, D.d.e..C. Protein disulfide isomerase in redox cell signaling and homeostasis (2012), Free Radic. Biol. Med., 52, 1954-1969.
[Pescatore 2012] Pescatore, L.A.; Bonatto, D.; Forti, F.L.; Sadok, A.; Kovacic, H.; Laurindo, F.R. Protein disulfide isomerase is required for platelet-derived growth factor-induced vascular smooth muscle cell migration, Nox1 NADPH oxidase expression, and RhoGTPase activation (2012), J. Biol. Chem., 287, 29290-29300.
[Sobierajska 2014] Sobierajska, K.; Skurzynski, S.; Stasiak, M.; Kryczka, J.; Cierniewski, C.S.; Swiatkowska, M. Protein disulfide isomerase directly interacts with beta-actin Cys374 and regulates cytoskeleton reorganization (2014), J. Biol. Chem., 289, 5758-5773.
[Jurk 2011] Jurk, K.; Lahav, J.; VAN Aken, H.; Brodde, M.F.; Nofer, J.R.; Kehrel, B.E. Extracellular protein disulfide isomerase regulates feedback activation of platelet thrombin generation via modulation of coagulation factor binding (2011), J. Thromb. Haemost., 9, 2278-2290.
[Cho 2011] Cho, E.J.; Yuen, C.Y.; Kang, B.H.; Ondzighi, C.A.; Staehelin, L.A.; Christopher, D.A. Protein disulfide isomerase-2 of Arabidopsis mediates protein folding and localizes to both the secretory pathway and nucleus, where it interacts with maternal effect embryo arrest factor (2011), Mol. Cells, 32, 459-475.
[Filonova 2013] Filonova, A.; Haemsch, P.; Gebauer, C.; Weisheit, W.; Wagner, V. Protein disulfide isomerase 2 of Chlamydomonas reinhardtii is involved in circadian rhythm regulation (2013), Mol. Plant, 6, 1503-1517.
[Ben Khalaf 2012] Ben Khalaf, N.; De Muylder, G.; Louzir, H.; McKerrow, J.; Chenik, M. Leishmania major protein disulfide isomerase as a drug target: enzymatic and functional characterization (2012), Parasitol. Res., 110, 1911-1917.
[Liu 2012] Liu, Q.; Yang, X.; Zhang, M.; Wang, L.; Liu, J.; Chen, J.; He, A.; Li, Z.; Wu, Z.; Zhan, X. Molecular characterization and immunolocalization of a protein disulfide isomerase from Angiostrongylus cantonensis (2012), Parasitol. Res., 110, 2501-2507.
[Wang 2012] Wang, S.B.; Shi, Q.; Xu, Y.; Xie, W.L.; Zhang, J.; Tian, C.; Guo, Y.; Wang, K.; Zhang, B.Y.; Chen, C.; Gao, C.; Dong, X.P. Protein disulfide isomerase regulates endoplasmic reticulum stress and the apoptotic process during prion infection and PrP mutant-induced cytotoxicity (2012), PLoS ONE, 7, e38221.
[Xu 2013] Xu, L.R.; Liu, X.L.; Chen, J.; Liang, Y. Protein disulfide isomerase interacts with tau protein and inhibits its fibrillization (2013), PLoS ONE, 8, e76657.
[Winter 2011] Winter, J.; Gleiter, S.; Klappa, P.; Lilie, H. Protein disulfide isomerase isomerizes non-native disulfide bonds in human proinsulin independent of its peptide-binding activity (2011), Protein Sci., 20, 588-596.
[Bastos-Aristizabal 2014] Bastos-Aristizabal, S.; Kozlov, G.; Gehring, K. Structural insight into the dimerization of human protein disulfide isomerase (2014), Protein Sci., 23, 618-626.
[Soares Moretti 2017] Soares Moretti, A.I.; Martins Laurindo, F.R. Protein disulfide isomerases Redox connections in and out of the endoplasmic reticulum (2017), Arch. Biochem. Biophys., 617, 106-119 .
[Okada 2016] Okada, K.; Fukui, M.; Zhu, B.T. Protein disulfide isomerase mediates glutathione depletion-induced cytotoxicity (2016), Biochem. Biophys. Res. Commun., 477, 495-502 .
[Fan 2018] Fan, F.; Zhang, Y.; Wang, S.; Han, Y.; Wang, L.; Lu, D. Characterization of the oxidative protein folding activity of a unique plant oxidoreductase, Arabidopsis protein disulfide isomerase-11 (2018), Biochem. Biophys. Res. Commun., 495, 1041-1047 .
[Popielarski 2018] Popielarski, M.; Ponamarczuk, H.; Stasiak, M.; Michalec, L.; Bednarek, R.; Studzian, M.; Pulaski, L.; Swiatkowska, M. The role of protein disulfide isomerase and thiol bonds modifications in activation of integrin subunit alpha11 (2018), Biochem. Biophys. Res. Commun., 495, 1635-1641 .
[Remelli 2017] Remelli, W.; Santabarbara, S.; Carbonera, D.; Bonomi, F.; Ceriotti, A.; Casazza, A.P. Iron binding properties of recombinant class a protein disulfide isomerase from Arabidopsis thaliana (2017), Biochemistry, 56, 2116-2125 .
[Freedman 2017] Freedman, R.B.; Desmond, J.L.; Byrne, L.J.; Heal, J.W.; Howard, M.J.; Sanghera, N.; Walker, K.L.; Wallis, A.K.; Wells, S.A.; Williamson, R.A.; Roemer, R.A. Something in the way she moves The functional significance of flexibility in the multiple roles of protein disulfide isomerase (PDI) (2017), Biochim. Biophys. Acta, 1865, 1383-1394 .
[Kimura 2015] Kimura, S.; Higashino, Y.; Kitao, Y.; Masuda, T.; Urade, R. Expression and characterization of protein disulfide isomerase family proteins in bread wheat (2015), BMC Plant Biol., 15, 73 .
[Yuen 2016] Yuen, C.Y.; Shek, R.; Kang, B.H.; Matsumoto, K.; Cho, E.J.; Christopher, D.A. Arabidopsis protein disulfide isomerase-8 is a type I endoplasmic reticulum transmembrane protein with thiol-disulfide oxidase activity (2016), BMC Plant Biol., 16, 181 .
[Tominaga 2018] Tominaga, J.; Nakahara, Y.; Horikawa, D.; Tanaka, A.; Kondo, M.; Kamei, Y.; Takami, T.; Sakamoto, W.; Unno, K.; Sakamoto, A.; Shimada, H. Overexpression of the protein disulfide isomerase AtCYO1 in chloroplasts slows dark-induced senescence in Arabidopsis (2018), BMC Plant Biol., 18, 80 .
[Cao 2014] Cao, X.; Hong, Y.; Zhang, M.; Han, Y.; Wu, M.; Wang, X.; Guo, X.; Li, C.; Lu, K.; Li, H.; Fu, Z.; Lin, J. Cloning, expression and characterization of protein disulfide isomerase of Schistosoma japonicum (2014), Exp. Parasitol., 146, 43-51 .
[Okumura 2015] Okumura, M.; Kadokura, H.; Inaba, K. Structures and functions of protein disulfide isomerase family members involved in proteostasis in the endoplasmic reticulum (2015), Free Radic. Biol. Med., 83, 314-322 .
[Perri 2015] Perri, E.R.; Thomas, C.J.; Parakh, S.; Spencer, D.M.; Atkin, J.D. The unfolded protein response and the role of protein disulfide isomerase in neurodegeneration (2015), Front. Cell Dev. Biol., 3, 80 .
[Ali Khan 2014] Ali Khan, H.; Mutus, B. Protein disulfide isomerase a multifunctional protein with multiple physiological roles (2014), Front. Chem., 2, 70 .
[Watanabe 2014] Watanabe, M.M.; Laurindo, F.R.; Fernandes, D.C. Methods of measuring protein disulfide isomerase activity a critical overview (2014), Front. Chem., 2, 73 .
[Marschall 2017] Marschall, R.; Tudzynski, P. The protein disulfide isomerase of Botrytis cinerea an ER protein involved in protein folding and redox homeostasis influences NADPH oxidase signaling processes (2017), Front. Microbiol., 8, 960 .
[Meng 2015] Meng, Y.; Zhang, Q.; Zhang, M.; Gu, B.; Huang, G.; Wang, Q.; Shan, W. The protein disulfide isomerase 1 of Phytophthora parasitica (PpPDI1) is associated with the haustoria-like structures and contributes to plant infection (2015), Front. Plant Sci., 6, 632 .
[Schulz 2016] Schulz, E.; Muenzel, T. Lumen size matters role of protein disulfide isomerase A1 in vascular remodeling (2016), Hypertension, 67, 488-489 .
[Lin 2015] Lin, L.; Gopal, S.; Sharda, A.; Passam, F.; Bowley, S.R.; Stopa, J.; Xue, G.; Yuan, C.; Furie, B.C.; Flaumenhaft, R.; Huang, M.; Furie, B. Quercetin-3-rutinoside inhibits protein disulfide isomerase by binding to its b'x domain (2015), J. Biol. Chem., 290, 23543-23552 .
[Cao 2017] Cao, P.; Wei, N.; Liu, G.; Wang, J.; Xu, Y.; Hu, S. Expression of wheat protein disulfide isomerase in Pichia pastoris and the properties of the recombinant enzyme (2017), Mod. Food Sci. Technol., 33, 77-84 .
[Wang 2015] Wang, S.; Park, S.; Kodali, V.K.; Han, J.; Yip, T.; Chen, Z.; Davidson, N.O.; Kaufman, R.J. Identification of protein disulfide isomerase 1 as a key isomerase for disulfide bond formation in apolipoprotein B100 (2015), Mol. Biol. Cell, 26, 594-604 .
[Yuen 2017] Yuen, C.Y.L.; Wang, P.; Kang, B.H.; Matsumoto, K.; Christopher, D.A. A non-classical member of the protein disulfide isomerase family, PDI7 of Arabidopsis thaliana, localizes to the cis-Golgi and endoplasmic reticulum membranes (2017), Plant Cell Physiol., 58, 1103-1117 .
[Selles 2017] Selles, B.; Zannini, F.; Couturier, J.; Jacquot, J.P.; Rouhier, N. Atypical protein disulfide isomerases (PDI) Comparison of the molecular and catalytic properties of poplar PDI-A and PDI-M with PDI-L1A (2017), PLoS ONE, 12, e0174753 .
[Biran 2014] Biran, S.; Gat, Y.; Fass, D. The Eps1p protein disulfide isomerase conserves classic thioredoxin superfamily amino acid motifs but not their functional geometries (2014), PLoS ONE, 9, e113431 .
[Kaplan 2015] Kaplan, A.; Gaschler, M.M.; Dunn, D.E.; Colligan, R.; Brown, L.M.; Palmer, A.G.; Lo, D.C.; Stockwell, B.R. Small molecule-induced oxidation of protein disulfide isomerase is neuroprotective (2015), Proc. Natl. Acad. Sci. USA, 112, E2245-E2252 .
[Wang 2017] Wang, L.; Wang, X.; Ren, Z.; Tang, W.; Zou, Q.; Wang, J.; Chen, S.; Zhang, H.; Xu, A. Oxidative folding of conopeptides modified by Conus protein disulfide isomerase (2017), Protein J., 36, 407-416 .
[Leader 2015] Leader, A.; Mor-Cohen, R.; Ram, R.; Sheptovitsky, V.; Seligsohn, U.; Rosenberg, N.; Lahav, J. The role of protein disulfide isomerase in the post-ligation phase of beta3 integrin-dependent cell adhesion (2015), Thromb. Res., 136, 1259-1265 .